Organism: Paraburkholderia phytofirmans (strain DSM 17436 / LMG 22146 / PsJN) (Burkholderia phytofirmans)

Member: 3-deoxy-manno-octulosonate cytidylyltransferase 1, gene kdsB1 (Bphyt_3198), UniProt B2T6M3, EC 2.7.7.38
  3-deoxy-alpha-D-manno-oct-2-ulosonate + CTP = CMP-3-deoxy-beta-D-manno-octulosonate + diphosphate [RHEA:23448]
  Location: Cytoplasm
  Evidence for the pathway: by sequence model
Member: 3-deoxy-manno-octulosonate cytidylyltransferase 2, gene kdsB2 (Bphyt_6258), UniProt B2TAY9, EC 2.7.7.38
  3-deoxy-alpha-D-manno-oct-2-ulosonate + CTP = CMP-3-deoxy-beta-D-manno-octulosonate + diphosphate [RHEA:23448]
  Location: Cytoplasm
  Evidence for the pathway: by sequence model

Pathway: lipopolysaccharide biosynthesis (bacterial outer membrane biogenesis) in Paraburkholderia phytofirmans (strain DSM 17436 / LMG 22146 / PsJN) (Burkholderia phytofirmans).
